Pathway figure: Trx1 has a conserved catalytic site (-Trp-Cys-Gly-Pro-Cys-Lys) that undergoes reversible oxidation to the cysteine-disulfide (Trx-S2) form through the transfer of reducing equivalents to a disulfide substrate (X-S2)
Paper: The potential role of thioredoxin 1 and CD30 systems as multiple pathway targets and biomarkers in tumor therapy. Anna Maria Berghella, et al. Cancer Immunol Immunother. 2011 Oct;60(10):1373-1381. PMC3176405, F1

Caption: Trx1 has a conserved catalytic site (-Trp-Cys-Gly-Pro-Cys-Lys) that undergoes reversible oxidation to the cysteine-disulfide (Trx-S2) form through the transfer of reducing equivalents to a disulfide substrate (X-S2). In health, the oxidized (1) Trx1 form (Trx-S2) is converted back to the cysteine-thiol reduced (2) form [Trx-(SH)2] by the NADPH-dependent flavoprotein thioredoxin reductase (TrxR), so maintaining balance between oxidized and reduced Trx1 forms, and catalytically interacts with CD30 cell membrane receptor (CD30R) on the immune cells (9). The consequent oxidized (3) and reduced (4) states of CD30R determine its respective ability (5) or inability (6) to engage its ligand CD30L. In this way, it is possible to transduce signals of M and DC intracellular pathways for Treg/Th1/Th17 cytokine production, leading to balance of Th differentiation into Treg/Th1/Th17 cells, for immune response homeostasis
